UDP-N-acetyl-alpha-D-glucosamine biosynthesis in Shewanella loihica (strain ATCC BAA-1088 / PV-4)

Class: Nucleotide-sugar biosynthesis

Sub-pathway: N-acetyl-alpha-D-glucosamine 1-phosphate from alpha-D-glucosamine 6-phosphate (route II)
Step 2 of 2: Bifunctional protein GlmU, gene glmU (Shew_3842), UniProt A3QJQ7, EC 2.7.7.23, 2.3.1.157
  alpha-D-glucosamine 1-phosphate + acetyl-CoA = N-acetyl-alpha-D-glucosamine 1-phosphate + CoA + H(+) [RHEA:13725]
  N-acetyl-alpha-D-glucosamine 1-phosphate + UTP + H(+) = UDP-N-acetyl-alpha-D-glucosamine + diphosphate [RHEA:13509]
  Cofactors: Mg(2+)
  Location: Cytoplasm
  Evidence for the pathway: by sequence model

Sub-pathway: UDP-N-acetyl-alpha-D-glucosamine from N-acetyl-alpha-D-glucosamine 1-phosphate
Step 1 of 1: Bifunctional protein GlmU, gene glmU (Shew_3842), UniProt A3QJQ7, EC 2.7.7.23, 2.3.1.157
  alpha-D-glucosamine 1-phosphate + acetyl-CoA = N-acetyl-alpha-D-glucosamine 1-phosphate + CoA + H(+) [RHEA:13725]
  N-acetyl-alpha-D-glucosamine 1-phosphate + UTP + H(+) = UDP-N-acetyl-alpha-D-glucosamine + diphosphate [RHEA:13509]
  Cofactors: Mg(2+)
  Location: Cytoplasm
  Evidence for the pathway: by sequence model
